Pathway figure: Functional Properties of Cancer Epithelium and Stroma-Derived Exosomes in Head and Neck Squamous Cell Carcinoma
Paper: Functional Properties of Cancer Epithelium and Stroma-Derived Exosomes in Head and Neck Squamous Cell Carcinoma. Yang Li, et al. Life (Basel). 2022 May;12(5):757. PMC9145061, F1
Automatic matches of the figure's words to Homo sapiens gene names (unchecked): CMTM6, SMAD4, PDCD4, SMAD2, SMAD3, ELK1, CDC37, MIR1246, PTEN, EGFR, TSGA10
Automatic matches of the figure's words to Mus musculus gene names (unchecked): Cmtm6, ras, Smad4, Pdcd4, Smad2, Smad3, Elk1, Cdc37, Pten, Egfr, Tsga10

Caption: The effects of tumor-derived exosomes in tumor progression. (A) Tumor-derived exosomes rich in protein (HSP90α/β,TGF-β1) transfer to adjacent cells to promote tumorigenesis through the immunosuppressive effects. Tumor-derived exosomes CMTM6 induce polarization of M2-like macrophages through the MEK/ERK1/2 signaling pathway. (B) Tumor-derived exosomes miRNA (miR-9, miR-23a) and protein (EGFR) raise the formation of new blood vessels during tumor progression via the autocrine VEGF/VEGFR pathway. (C) Tumor-derived exosomes miRNA (miR-29a-3p, miR-21, miR-1246), which can be transferred to recipient cells and increase the incidence of recurrence and metastasis of cancer by activating the STAT6, JNK, and ERK signaling pathways, respectively. (D) Tumor-derived exosomes miR-21 conveyed to parental cells can be attenuated by the inhibitor (GW4869) promoting chemoresistance. Tumor-derived exosomes miR-20a-5p transfer to adjacent cells leading to radiation tolerance. Back arrows: promotion; red “T” arrows: inhibition.
